# probable response regulator (PA4080); also called rcsB

Organism: Pseudomonas aeruginosa PAO1
Location: Cytoplasmic
General function: regulation of transcription, DNA-templated, phosphorelay signal transduction system
Specific function: DNA binding, sequence-specific DNA binding transcription factor activity

## Gene Ontology
Function: DNA binding; sequence-specific DNA binding transcription factor activity
Process: regulation of transcription, DNA-templated; phosphorelay signal transduction system